unm_tt249 (ZFIN:ZDB-GENE-070117-535)
Organism: Danio rerio
Type: Gene Ontology causal activity model

Annotated activities:
- ZDB-GENE-070117-535 acts causally upstream of or within developmental pigmentation [mutant phenotype: PMID 9007256]